MNXR201738: reaction in the MetaNetX namespace

Reaction: citrate [side 1] + trans-aconitate [side 2] = citrate [side 2] + trans-aconitate [side 1]
Mass and charge balanced. Transport between compartments.
Compounds:
- citrate (MNXM1107752; chebi:16947), C6H5O7, charge -3, SMILES O=C([O-])CC(O)(CC(=O)[O-])C(=O)[O-]
- trans-aconitate (MNXM728255; chebi:15708), C6H3O6, charge -3, SMILES O=C([O-])/C=C(\CC(=O)[O-])C(=O)[O-]

The same reaction in each source database:
- Rhea 72479: trans-aconitate(in) + citrate(out) = trans-aconitate(out) + citrate(in)
